CRISPR-associated protein Cmr1
KEGG ortholog K07061
Symbol: cmr1

Functional classification:
  KEGG Orthology (KO) > Brite Hierarchies > Protein families: signaling and cellular processes > Prokaryotic defense system
  Prokaryotic defense system > CRISPR-Cas system > Type III CRISPR-Cas system > Subtype III-B factors

Cross-references:
  COG: COG1367

References:
  Hale CR et al. RNA-guided RNA cleavage by a CRISPR RNA-Cas protein complex. Cell 139:945-56 (2009) doi:10.1016/j.cell.2009.07.040
